Organism: Desulfovibrio piger ATCC 29098
Source: RegPrecise 3
Regulator type: Transcription factor
Size: 2 genes in 1 operons
Method: comparative genomics reconstruction; positions are relative to the first gene's start codon

Regulated operons:
- DESPIG_02269-DESPIG_02268. Site: TGTAAAAAAAGCTGACA at -164 (score 5.3). Genes: DESPIG_02269: TSUP family protein; DESPIG_02268: hypothetical membrane protein.

Regulon: DVU0110 regulon
Regulator family: Fis
Regulator locus tag: DESPIG_02519
Regulog: DVU0110 - Desulfovibrionales
